Pathway figure: Hippo pathway in intestinal regeneration and disease
Paper: The Hippo pathway in intestinal regeneration and disease. Audrey W. Hong, et al. Nat Rev Gastroenterol Hepatol. ;13(6):324-337. PMC5642988, Figure 1
Possible Homo sapiens genes, matched automatically to the figure's text: PTPN14, YAP1, RHO, AMOT, MST1, SAV1, LATS1, LATS2

Caption: The core of the Hippo pathway is the kinase cascade of MST1 and MST2 and LATS1 and LATS2. MST proteins, activated by upstream signals, phosphorylate and activate LATS proteins directly, and also activate the scaffold proteins MOB1 and SAV1. MAP4Ks also phosphorylate and activate LATS proteins. Activated LATS proteins phosphorylate YAP1 and TAZ at multiple sites, triggering 14-3-3-mediated cytoplasmic retention and protein degradation. YAP1 and TAZ function as transcriptional co-activators of TEAD proteins to induce expression of genes involved in cell proliferation and apoptosis. Merlin, Willin and KIBRA form a complex to recruit MSTs and LATS to the apical plasma membrane, activating LATS proteins. AMOT and PTPN14 sequesters YAP1 and TAZ at tight junctions, and α-catenin sequesters YAP1 and TAZ at adherens junctions, to prevent their nuclear translocation. LKB1, which has important roles in both cell polarity and cellular stress response, regulates the activity of YAP1 and TAZ through activation of its substrates MARK and AMPK, both of which activate LATS. Activated AMPK also phosphorylates YAP1 and disrupts the YAP1 TEAD complex. The Hippo pathway is further regulated by ECM stiffness and mechanotransduction through Rho GTPases or JNK. GPCRs mediate many extracellular signals to either activate or inhibit LATS via Rho GTPase. AMOT, Angiomotin; AMPK, AMP-activated protein kinase; ECM, extracellular matrix; GPCRs, G protein-coupled receptors; JNK, c-Jun N-terminal kinase; LATS, large tumour suppressor; LKB1, liver kinase B1; MAP4K, mitogen-activated protein kinase kinase kinase kinase; MARK, microtubule affinity-regulating kinase; MOB1, Mob1 homologue; MST, mammalian ste20-like kinase; P, phosphorylation of stated amino acid; PTPN14, protein tyrosine phosphatase non-receptor type 14; SAV1, salvador family WW domain-containing protein 1; TAZ, transcriptional co-activator with PDZ-binding motif; TEAD, TEA domain family member; TAOK, thousand and one amino acid protein kinase; YAP1, Yes-associated protein 1.
